A lipid-related gene of Macaca mulatta (LIPID MAPS Proteome Database).

KEGG pathways: Retinol metabolism
GO function: oxidoreductase activity (IEA)
GO component: endoplasmic reticulum lumen (IEA)
Domains: Glucose/ribitol dehydrogenase; NAD(P)-binding domain; Short-chain dehydrogenase/reductase SDR

Name of this entry: RDH5, retinol dehydrogenase 5 (11-cis/9-cis) (Macaca mulatta).